Organism: Mus musculus
Source: PhosphoSitePlus kinase-substrate dataset
Notation: residue and position, then seven residues on each side, with modifiable residues in lower case

Substrates (2):
- Myog (myogenin): T57 LEEKGLGtPEHCPGQ (in vivo, human kinase); S43 ERTELSLsPEARGPL (in vivo, human kinase)
- Pdha1 (pyruvate dehydrogenase E1 alpha 1): S293 TYRyHGHsMsDPGVs in E1_dh (in vivo, human kinase); S300 sMsDPGVsyRtREEI in E1_dh (in vivo, human kinase)

Kinase: Pdk4 (pyruvate dehydrogenase kinase, isoenzyme 4)
